MNXR204456: reaction in the MetaNetX namespace

Reaction: UDP + Core 4 = UDP-N-acetyl-alpha-D-glucosamine + Core 3
Not balanced or not checked.

The same reaction in each source database:
- VMH CORE4GTg: UDP-N-acetyl-alpha-D-glucosamine(2-) + Core 3 => h + UDP + Core 4
